KCNQ4 (potassium voltage-gated channel subfamily Q member 4)
Homo sapiens, PhosphoSitePlus regulatory sites

Protein type: Membrane protein, integral; Membrane protein, multi-pass
UniProt: P56696

Modified sites with a known effect (1):
- T552 phosphorylation: AKRKFKEtLRPYDVK | domain KCNQ_channel | function: activity, inhibited | note: mediates AKAP79 sensitization to inhibition by muscarinic receptor stimulation | PMID 20147557
